Emergence of the PI3-kinase pathway as a central modulator of normal and aberrant B cell differentiation
Emergence of the PI3-kinase pathway as a central modulator of normal and aberrant B cell differentiation. G.V. Baracho, et al. Curr Opin Immunol. ;23(2):178-183. PMC3070849, Figure 1

Pro-B cell development is supported by IL-7 stimulation via the PI3K and STAT5 pathways. Weak PI3K signaling promotes retention of Foxo1 in the nucleus to drive Il7ra expression. PI3K signaling via the pre-BCR can be augmented by CD19 and countered by BLNK(SLP-65). Expression of pre-BCR components is repressed in an IRF4/IRF8-dependent manner to permit Foxo1-dependent expression of Rag in resting pre-B cells. Peripheral B cells require PI3K signaling to promote survival while Foxo1 activity is crucial for expression of Sell and Aicda, suggesting a dynamic balance for Foxo1 activity in peripheral B cell homeostasis and differentiation.

Text mining of the figure suggests these Homo sapiens genes: CD19, BTK, JAK1, SYK, BLNK, PDK1, IRF4, IRF8, PI3, PTEN, FOXO1, AICDA, PREB
